Target: SOS Ras/Rac guanine nucleotide exchange factor 1
Class: protein
Family: Rho GEFs
Genes: human SOS1; mouse Sos1; rat Sos1

Ligands:
SOS1 PROTAC 9d (agonist; pKd 7.4; human; PMID 30205005)
BAY-293 (binding; pIC50 7.7; human; PMID 30683722)
BI-3406 (binding; pKi 8.0; human; PMID 32816843)
MRTX0902 (binding, selective; pKi 8.7; human; PMID 35833726)
compound 37 [PMID: 36384290] (binding; pIC50 8.3; human; PMID 36384290)